Caption: (a) The main signal pathways affected in the codY mutation strain. Numbers of genes in the indicated signal pathways whose expression changed by more than 2-fold in response to the codY mutation in the microarray assay. (b) Six representative gene expressions from microarray (x-axis) and qRT-PCR (y-axis) in wild type (WT) and codY mutated (ΔcodY) strains. 1, The fold changes (ΔcodY VS WT) of 6 indicated genes from microarray and qRT-PCR showed strong correlations. A linear equation between fold changes from microarray and that from qRT-PCR was expressed as: y = 0.943x + 0.102 (R2 = 0.9747). The gene names and the related PCR primers were listed in and , The column showed the fold changes (ΔcodY VS WT) of 6 indicated genes in qPCR. (c) The diagram showed the codY mutation affected the genes expression related to the metabolic carbohydrates pathway linking to the capsule production and the metabolic amino acid metabolism. ‘↑’ and ‘↓’, the gene expression of ΔcodY strain was upregulated or downregulated when compared to that of WT strain. (d) Electrophoretic mobility shift assay (EMSA) to determine whether purified CodY could bind to promoters of selected virulence regulating genes in S. suis. 2. 1,The purified CodY protein at the indicated concentrations was mixed with positive control DNA fragments (PC) and negative control (NC) DNA and subjected to EMSA, respectively. 2,The purified CodY proteins at the indicated concentrations were mixed with indicated promoter DNA fragments (the left upside corner) and subjected to EMSA. The black triangle shows the bands of the protein-DNA complexes. The white triangle shows the free DNA probes. (e) The cellular sialic acid contents in Streptococcus suis serotype 2 were detected in the wild type (WT) and codY mutated (ΔcodY) strains. The means of two groups were compared using Student’s t test (unpaired, 2-tailed). ***P < 0.01.
Paper: The CodY regulator is essential for virulence in Streptococcus suis serotype 2. Liping Feng, et al. Sci Rep. 2016;6:21241. PMC4756307, F6
Pathway figure: The CodY regulator is essential for virulence in Streptococcus suis serotype 2.
